Relations of Homo sapiens PRKCI in HumanCyc, through Pathway Commons
Pathway Commons derived these pairs by rule from the database's reactions. Any PMIDs belong to those reactions, and may not test the pair.

PRKCI catalyses a step that follows the step catalysed by OGA [PMID 11788610].